Target: PCDHB8
Organism: Homo sapiens
Identifier: Q9UN66
Protein name: Protocadherin beta-8

Regulation collected from pathway and interaction resources:
1. PCDHB8 (Protocadherin beta-8) acts on PCDHB8 [CellChatDB; PMID 32694982, 35253643]

Intercellular roles and location: adhesion, cell adhesion, cell surface, cell surface ligand, plasma membrane, plasma membrane transmembrane, receptor, transmembrane, transmembrane predicted